Organism: Escherichia coli
Category: Metabolite Pathway / Metabolic

## Description
Starting from L-threonine, this compound is deaminated through a threonine deaminase resulting in a hydrogen ion, a water molecule and a (2z)-2-aminobut-2-enoate. The latter compound then isomerizes to a 2-iminobutanoate, This compound then reacts spontaneously with hydrogen ion and a water molecule resulting in a ammonium and a 2-Ketobutyric acid. The latter compound interacts with CoA through a pyruvate formate-lyase / 2-ketobutyrate formate-lyase resulting in a formic acid and a propionyl-CoA. Propionyl-CoA can then be processed either into a 2-methylcitric acid or into a propanoyl phosphate. Propionyl-CoA interacts with oxalacetic acid and a water molecule through a 2-methylcitrate synthase resulting in a hydrogen ion, a CoA and a 2-Methylcitric acid.The latter compound is dehydrated through a 2-methylcitrate dehydratase resulting in a water molecule and cis-2-methylaconitate. The latter compound is then dehydrated by a bifunctional aconitate hydratase 2 and 2-methylisocitrate dehydratase resulting in a water molecule and methylisocitric acid. The latter compound is then processed by 2-methylisocitrate lyase resulting in a release of succinic acid and pyruvic acid. Succinic acid can then interact with a propionyl-CoA through a propionyl-CoA:succinate CoA transferase resulting in a propionic acid and a succinyl CoA. Succinyl-CoA is then isomerized through a methylmalonyl-CoA mutase resulting in a methylmalonyl-CoA. This compound is then decarboxylated through a methylmalonyl-CoA decarboxylase resulting in a release of Carbon dioxide and Propionyl-CoA. Propionyl-CoA interacts with a phosphate through a phosphate acetyltransferase / phosphate propionyltransferase resulting in a CoA and a propanoyl phosphate. Propionyl-CoA can react with a phosphate through a phosphate acetyltransferase / phosphate propionyltransferase resulting in a CoA and a propanoyl phosphate. The latter compound is then dephosphorylated through a ADP driven acetate kinase/propionate kinase protein complex resulting in an ATP and Propionic acid. Propionic acid can be processed by a reaction with CoA through a ATP-driven propionyl-CoA synthetase resulting in a pyrophosphate, an AMP and a propionyl-CoA.

## Proteins
Methylmalonyl-CoA decarboxylase (scpB, P52045); Acetyl-coenzyme A synthetase (acs, P27550); Uncharacterized protein ygfH (scpC, P52043); Protein sbm (scpA, P27253); Phosphate acetyltransferase (pta, P0A9M8); Acetate kinase (ackA, P0A6A3); Formate acetyltransferase 1 (pflB, P09373); Threonine dehydratase biosynthetic (ilvA, P04968); 2-methylcitrate synthase (prpC, P31660); Keto-acid formate acetyltransferase (tdcE, P42632); Threonine/serine transporter tdcC (tdcC, B1XGT1); 2-methylcitrate dehydratase (prpD, P77243); Sodium/proline symporter (putP, P07117); Methylisocitrate lyase (prpB, P77541); Propionate--CoA ligase (prpE, P77495); Propionate kinase (tdcD, P11868); Aconitate hydratase 2 (acnB, P36683)

## Metabolites
(2Z)-2-aminobut-2-enoate; 2-Ketobutyric acid; 2-Methylcitric acid; 2-iminobutanoate; Adenosine diphosphate; Adenosine monophosphate; Adenosine triphosphate; Ammonium; Carbon dioxide; Coenzyme A; Formic acid; Hydrogen Ion; L-Threonine; Methylisocitric acid; Methylmalonyl-CoA; Oxalacetic acid; Phosphate; Propionic acid; Propionyl-CoA; Pyrophosphate; Pyruvic acid; Succinic acid; Succinyl-CoA; Water; cis-2-Methylaconitate; propanoyl phosphate

## Steps
1. Transport: Hydrogen Ion [Periplasmic Space] + L-Threonine [Periplasmic Space] => L-Threonine [Cytosol] + Hydrogen Ion [Cytosol]; transporter: Threonine/serine transporter tdcC (tdcC)
2. L-Threonine => Water + (2Z)-2-aminobut-2-enoate + Hydrogen Ion; catalyst: threonine deaminase (ilvA); EC 4.3.1.19
3. (2Z)-2-aminobut-2-enoate => 2-iminobutanoate; spontaneous
4. 2-iminobutanoate + Water + Hydrogen Ion => Ammonium + 2-Ketobutyric acid; spontaneous
5. Coenzyme A + 2-Ketobutyric acid => Formic acid + Propionyl-CoA; catalyst: Keto-acid formate acetyltransferase (tdcE), pyruvate formate-lyase / 2-ketobutyrate formate-lyase (pflB); EC 2.3.1.-; in Cytosol
6. Water + Oxalacetic acid + Propionyl-CoA => Coenzyme A + Hydrogen Ion + 2-Methylcitric acid; catalyst: 2-methylcitrate synthase (prpC); EC 2.3.3.5
7. 2-Methylcitric acid => Water + cis-2-Methylaconitate; catalyst: 2-methylcitrate dehydratase (prpD); EC 4.2.1.79
8. cis-2-Methylaconitate => Methylisocitric acid + Water; catalyst: bifunctional aconitate hydratase 2 and 2-methylisocitrate dehydratase (acnB); EC 4.2.1.3
9. Methylisocitric acid => Succinic acid + Pyruvic acid; catalyst: 2-methylisocitrate lyase (prpB); EC 4.1.3.30
10. Propionyl-CoA + Succinic acid => Propionic acid + Succinyl-CoA; catalyst: Uncharacterized protein ygfH (scpC); EC 2.8.3.-; in Cytosol
11. Transport: Propionic acid [Periplasmic Space] => Propionic acid [Cytosol]; transporter: Sodium/proline symporter (putP)
12. Coenzyme A + Propionic acid + Adenosine triphosphate => Adenosine monophosphate + Pyrophosphate + Propionyl-CoA; catalyst: Propionate--CoA ligase (prpE), Acetyl-coenzyme A synthetase (acs); EC 6.2.1.1
13. Phosphate + Propionyl-CoA => Coenzyme A + propanoyl phosphate; catalyst: phosphate acetyltransferase / phosphate propionyltransferase (pta); EC 2.3.1.8; in Cytosol
14. Adenosine diphosphate + propanoyl phosphate => Propionic acid + Adenosine triphosphate; catalyst: Acetate kinase (ackA), Propionate kinase (tdcD); EC 2.7.2.1
15. Succinyl-CoA => Methylmalonyl-CoA; catalyst: methylmalonyl-CoA mutase (scpA); EC 5.4.99.2
16. Hydrogen Ion + Methylmalonyl-CoA => Carbon dioxide + Propionyl-CoA; catalyst: methylmalonyl-CoA decarboxylase (scpB); EC 4.1.1.41

## Linked pathways
Threonine Biosynthesis (SMP0000837) via L-Threonine; Glycolysis and Pyruvate Dehydrogenase (SMP0000807) via Pyruvic acid

## References
PMID 10769117, PMID 2473940, PMID 3315862, PMID 3550695, PMID 9278503, PMID 16397293, PMID 16738553, PMID 3053170, PMID 8905232, PMID 7883769, PMID 10542166, PMID 7918659, PMID 18245285, PMID 3302614, PMID 1400239, PMID 7751

Pathway: Propanoate Metabolism (SMP0000957, PW000940)